A KEGG ortholog group

## Functional classification
* KEGG Orthology (KO) > Brite Hierarchies > Protein families: genetic information processing > Membrane trafficking
* Membrane trafficking > Endoplasmic reticulum (ER) - Golgi transport > Others > Others

The ortholog described above: sterol regulatory element-binding protein cleavage-activating protein
KEGG ortholog K26682
Symbol: SCAP

## Genes in model organisms
* Homo sapiens (human): SCAP
* Mus musculus (house mouse): Scap
* Drosophila melanogaster (fruit fly): SCAP
* Rattus norvegicus (rat): Scap
* Danio rerio (zebrafish): scap

## References
* Nakajima T et al. Genomic structure and chromosomal mapping of the human sterol regulatory element binding protein (SREBP) cleavage-activating protein (SCAP) gene. J Hum Genet 44:402-7 (1999) PMID:10570913
